Data on one enzyme class from the literature (BRENDA) (part 4 of 5)
Reaction: hydrolysis of DNA containing ring-opened 7-methylguanine residues, releasing 2,6-diamino-4-hydroxy-5-(N-methyl)formamidopyrimidine

kcat (continued):
- 0.085 s-1 for DNA containing ring-opened N7-methylguanine residues (pH 7.5, 37°C); Escherichia coli [Asagoshi 2000]
- 0.0883 s-1 for DNA (pH 7.5, 20°C, 24-oligomer DNA containing AP sites, lyase activity, K155A mutant Fpg); Escherichia coli [Rabow 1997]
- 0.16 s-1 for 23mer oligonucleotide duplex containing 8-oxoguanine (mutant N168Q, pH 7.5, 30°C); Escherichia coli [Li 2016]
- 1.7 s-1 for 23mer oligonucleotide duplex containing 8-oxoguanine (wild-type, pH 7.5, 30°C); Escherichia coli [Li 2016]

Specific activity:
- molecular modeling and molecular dynamics simulation to interprete substrate discrimination in the active site; Escherichia coli [Perlow-Poehnelt 2004]
- substrate specificity of wild-type and mutant enzymes, overview; Homo sapiens [Sidorenko 2009]
- 0.0146 µmol/min/mg (pH 7.6, 37°C, enzyme from overexpressing strain HB101); Escherichia coli [Boiteux 1987]
- 0.0423 µmol/min/mg (pH 7.6, 37°C, Fapy-DNA glycosylase activity); Escherichia coli [O'Connor 1989]
- 0.054 µmol/min/mg (polymeric DNA containing ring-opened N7-methylguanine residues as substrate, wild-type Fpg); Escherichia coli [Rabow 1997]
- 0.5 µmol/min/mg (pH 7.8, 37°C, apurinic/apyrimidinic-nicking activity); Escherichia coli [O'Connor 1989]

Function:
- malfunction (OGG1 polymorphisms might be associated with succeptibility of humans to cancer and other diseases); Homo sapiens [Sidorenko 2009]
- malfunction (csb-/- mice with Cockayne syndrome, a segmental premature aging syndrome with progressive neurological degeneration caused by mutations in CS complementation groups A, CSA, or B, CSB, genes, show increased 2,6-diamino-4-hydroxy-5-formamidopyrimidine and 4,6-diamino-5-formamidopyrimidine concentrations in in genomic DNA and mtDNA, and reduced repair function due to mutation of the endonuclease VIII-like DNA glycosylase NEIL1, overview); Mus musculus [Muftuoglu 2009]
- malfunction (mice lacking both NTH1 and NEIL1 demonstrate a marked increase in pulmonary and hepatic tumorigenesis compared to mice lacking either NTH1 or NEIL1. Specifically, the lung tumors contain a point mutation in codon 12 of the K-ras oncogene which is a GGT to GAT transition, overview); Mus musculus [Chan 2009]
- malfunction (patients with Cockayne syndrome, a segmental premature aging syndrome with progressive neurological degeneration caused by mutations in CS complementation groups A, CSA, or B, CSB, genes, show increased 2,6-diamino-4-hydroxy-5-formamidopyrimidine and 4,6-diamino-5-formamidopyrimidine concentrations in in genomic DNA and mtDNA, and reduced repair function due to mutation of the endonuclease VIII-like DNA glycosylase NEIL1, overview); Homo sapiens [Muftuoglu 2009]
- malfunction (there is significant accumulation of 2,6-diamino-4-hydroxy-5-formamidopyrimidine, (5'R)-8,5'-cyclo-2'-deoxyadenosine and (5'S)-8,5'-cyclo-2'-deoxyadenosine in liver DNA of neil1knockout mice that are not exposed to exogenous oxidative stress); Mus musculus [Jaruga 2010]
- metabolism (DNA glycosylases play a key role in the base excision repair pathway, Fpg belongs to the class of DNA glycosylases/abasic site lyases excising several oxidatively damaged purines in the base excision repair pathway); Escherichia coli [Koval 2010]
- physiological function (Fpg selectively facilitates eversion of 8-oxoguanine by stabilizing several intermediate states, helping the rapidly sliding enzyme avoid full extrusion of every encountered base for interrogation); Escherichia coli, Geobacillus stearothermophilus [Li 2016]
- physiological function (Fpg-expressing cells show increased susceptibility to methylmercury-initiated cytotoxicity); Homo sapiens [Ondovcik 2013]
- physiological function (NEIL1 is a DNA glycosylase that is involved in the first step of base excision repair of oxidatively induced DNA damage. NEIL1 is involved in nucleotide excision repair of (5'R)-8,5'-cyclo-2'-deoxyadenosine and (5'S)-8,5'-cyclo-2'-deoxyadenosine); Mus musculus [Jaruga 2010]
- physiological function (NEIL1 plays a role during transcription); Mus musculus, Homo sapiens [Muftuoglu 2009]
- physiological function (Neil3 plays a role in repairing 2,6-diamino-4-hydroxy-5-formamidopyrimidine in vivo); Mus musculus [Liu 2010]
- physiological function (OGG1 is part of an enzymatic system responsible for prevention of mutations generated by 8-oxo-7,8-dihydroguanine and 2,6-diamino-4-hydroxy-5-formamidopyrimidine); Homo sapiens [Sidorenko 2009]
- physiological function (nucleoid-associated protein HU enhances the 8-oxoguanine-DNA glycosylase activity of Fpg by facilitating the release of the enzyme from its final DNA product. The displacement of Fpg from its end-DNA product by HU is an active mechanism in which HU recognizes the product when it is still bound by Fpg. The two proteins form a transient ternary complex Fpg/DNA/HU which results in the release of Fpg and the molecular entrapment of single-strand breaks by HU); Escherichia coli [Le Meur 2015]
- physiological function (overexpression of MutM1 or CpMutM2 has toxic effects on Escherichia coli strain BH20 which lacks MutM activity. Overexpression in Escheirchia coli leads to increased sensitivity to H2O2); Corynebacterium pseudotuberculosis [Arantes 2016]
- physiological function (protein displays three conserved polar bridges (Arg54-Glu131, Gln234-Arg244, and Tyr170-Ser208) located in functional regions of the protein. The coevolving pairs do not form isolated bridges but rather participate in tight local clusters of hydrogen bonds. The Arg54-Glu131 bridge, connecting the N- and C-terminal domains, is important for DNA binding. Mutations of the Gln234-Arg244 bridge, located at the base of the single Fpg beta-hairpin zinc finger, do not affect the activity but sharply decreases the melting temperature of the protein, with the bridge reversal partially restoring the thermal stability); Escherichia coli [Endutkin 2018]
- physiological function (the enzyme initiates the process of repair of oxidized DNA bases); Homo sapiens [Grin 2009]
- physiological function (the enzyme is nonrendundant and required for the rapid global repair of oxidized purine and pyrimidine damage in vivo. In vivo, the enzyme is required for the rapid removal its substrate lesions as well as a significant fraction of those recognized by endonuclease III, from the chromosome); Escherichia coli [Schalow 2011]
- physiological function the enzyme repairs both oxidized bases and different types of bulky DNA adducts; Escherichia coli [Foresta 2014]

Localisation:
- NEH1 is not localized in mitochondria; Homo sapiens [Hazra 2002]
- mitochondrion; Mus musculus, Homo sapiens [Muftuoglu 2009, Ondovcik 2013]
- nucleus; Homo sapiens, Mus musculus [Grin 2009, Muftuoglu 2009]

Source tissue:
- molecular strain typing, and enzyme expression level, overview; Mycobacterium tuberculosis [Olsen 2009]
- molecular strain typing, and enzyme expression levels in strain H37Rv and other isolates, overview; Mycobacterium tuberculosis [Olsen 2009]
- brain; Mus musculus [Chan 2009]
- brain (moderate expression of NEH1); Homo sapiens [Hazra 2002]
- fibroblast; Homo sapiens [Lacoste 2007]
- HeLa cell; Homo sapiens [Muftuoglu 2009]
- kidney; Mus musculus [Chan 2009]
- leukocyte (low expression of NEH1); Homo sapiens [Hazra 2002]
- liver; Mus musculus [Chan 2009, Muftuoglu 2009, Jaruga 2010]
- liver (highest expression of NEH1 in liver, pancreas and thymus); Homo sapiens [Hazra 2002]
- lung; Mus musculus [Chan 2009]
- lung cancer cell; Mus musculus [Chan 2009]
- lymphocyte; Homo sapiens, Rattus norvegicus [Wozniak 2004, Lacoste 2007, Sliwinski 2007, Morawiec 2008, Martinez-Alfaro 2006, Fracasso 2006]
- MRC-5 cell (primary human diploid fibroblasts, S phase-specific expression of NEH1); Homo sapiens [Hazra 2002]
- NCI-H23 cell; Homo sapiens [Lacoste 2007]
- ovary (moderate expression of NEH1); Homo sapiens [Hazra 2002]
- pancreas (highest expression of NEH1 in liver, pancreas and thymus); Homo sapiens [Hazra 2002]
- prostate (moderate expression of NEH1); Homo sapiens [Hazra 2002]
- spleen (moderate expression of NEH1); Homo sapiens [Hazra 2002]
- testis (low expression of NEH1); Homo sapiens [Hazra 2002]
- thymus (highest expression of NEH1 in liver, pancreas and thymus); Homo sapiens [Hazra 2002]
- U-937 cell; Homo sapiens [Lacoste 2007]

Post-translational modification:
- phosphoprotein (phosphorylation of OGG1 can affect its biological functions at several levels, including the intrinsic activity and intracellular localization); Homo sapiens [Sidorenko 2009]

Variants:
- expression in Chinese hamster ovary cells results in decrease of the levels of oxypurine clustered damages while those of oxypyrimidine clusters and abasic clusters are unchanged. Growth rates of cells are increased and the level of spontaneous background mutants in the hypoxanthine guanine phosphoribosyl transferase gene is decreased; Escherichia coli [Paul 2006]
- expression of enzyme in human cells from patients belonging to Cockayne syndrome complementation groups A and B completely corrects the repair deficiency in both CS-A and CS-B cells. The sensitivity of CS-B cells to elevated concentrations of potassium bromate is not compensated by expression of enzyme; Escherichia coli [Ropolo 2007]
- expression of enzyme-green fluorescent protein fusion protein in human bladder cells. Cells expressing the fusion protein repair 8-oxoguanine and abasic sites at accelerated rates and are resistant to the oxidizing carcinogen potassium bromate; Escherichia coli [Ropolo 2006]
- gene disruption mutants exhibits an enhanced mutator phenotype and susceptibility to hydrogen peroxide as well as a remarkable increase in accumulation of A to G (or T to C) mutations. Exposure of the mutant to sub-lethal level of hydrogen peroxide results in a major shift toward C to G (or G to C) mutations; Mycolicibacterium smegmatis [Jain 2007]
- monitoring of spontaneous revertants in a background in which a T/G replacement inactivates the lacZ gene, in strains possessing and lacking Fpg activity. In strains without enzymic activity grown on glucose medium, the proportion of revertants increases over a 5-day period. In contrast, in strains with enzymic activity, revertants appear primarily during the first 2-3 days after plating, few new revertants appear in the following days; Escherichia coli [Shu 2006]
- mutant Fpg protein with NH2-terminal modifications; Escherichia coli [Tchou 1995]
- study on the polymorphism 23A to G in the DNA repair gene XPA. Presence of the A allele is associated with higher levels of DNA damage as well as with higher activity of the OGG1 8-oxoguanidine DNA glycosylase. In individuals with the A allele, OGG1 repair activity also increases with age; Homo sapiens [Dusinska 2006]
- the content of 2,6-diamino-4-hydroxy-5-formamidopyrimidine derived guanine is increased in some but not all tissues of Neil1-/- mice; Mus musculus [Chan 2009]
- the gene shows several polymorphisms in vivo; Homo sapiens [Sidorenko 2009]
- A288V (naturally occuring polymorphism, the mutant displays opposite-base specificity similar to that of wild-type OGG1, activity, substrate specificity and kinetics compared to the wild-type enzyme, overview); Homo sapiens [Sidorenko 2009]
- D322N (naturally occuring polymorphism, the mutant is 2.3fold more specific for the correct opposite base than the wild-type enzyme, activity, substrate specificity and kinetics compared to the wild-type enzyme); Homo sapiens [Sidorenko 2009]
- E131R (loss of activity); Escherichia coli [Endutkin 2018]
- E173Q (no enzymic activity, E173 may play a crucial role in forming the active site pocket); Escherichia coli [Perlow-Poehnelt 2004]
- E2Q (no enzymic activity, interactions with G167 and Y170 are interupted); Escherichia coli [Perlow-Poehnelt 2004]
- E3Q (crystallization data); Geobacillus stearothermophilus [Song 2007]
- E3Q (inactive. Mutant binds DNA duplexes containing spiroiminodihydantoin or guanidinohydantoin about 1000fold more tightly over corresponding duplexes containing 8-oxoguanine); Escherichia coli [Krishnamurthy 2007]
- E77S (in wild-type, 8-oxoguanine is bound via E77 in syn conformation. In mutant E77S, which reflects the sequence of the Escherichia coli enzyme, 8-oxoguanine is preferentially bound in the anti conformation); Geobacillus stearothermophilus [Song 2006]
- F110A (the mutation affects the enzyme activity, especially in the case of oxoG/C substrate, in the second and third reaction steps); Escherichia coli [Koval 2010]
- F110W (the mutation affects the enzyme activity, especially in the case of oxoG/C substrate, in the second and third reaction steps); Escherichia coli [Koval 2010]
- F111A (the mutant displays a significant increase in the average diffusion constant compared to the wild-type protein with no enzymatic activity on DNA containing 8-oxoguanine residues opposite cytosine. The mutant has little or no ability to form a Schiff base with 8-oxoguanine residues opposite cytosine or 5,6-dihydrouracil opposite guanine compared to wild type enzyme); Escherichia coli [Dunn 2011]
- H71A (severely compromised in turnover of oligonucleotides with 8-oxoguanosine opposie cytosine, but show turnover rates comparable to wild-type on abasic-site containing DNA); Escherichia coli [Harbut 2006]
- H89A (selective diminition of the rate of excision of 8-oxoguanine); Escherichia coli [Zaika 2004]
- H89A/R109A (about 10fold increase in KM-value); Escherichia coli [Zaika 2004]
- K155A (effect of mutation on specificity, mutant with very low activity, kinetic study); Escherichia coli [Sidorkina 2001]
- K155A (mutant enzyme with decreased N-glycosylase and increased AP lyase activity, it dissociates prematurely from the covalent enzyme-DNA complex leading to a higher turnover number for DNA containing an AP site); Escherichia coli [Rabow 2001]
- K155A (mutant with 50fold decreased activity with 7-hydro-8-oxoguanine-DNA as substrate, only 3-4fold decreased activity with 7-methylformamidopyrimidine-DNA, increased AP lyase activity); Escherichia coli [Rabow 1997]
- K155A (mutant with reduced 8-oxoguanine-DNA but unchanged Fapy-DNA glycosylase activity); Escherichia coli [Sidorkina 1998]
- K217T (selective reduction of the ability to excise 8-oxoguanine from DNA); Escherichia coli [Zaika 2004]
- K57A (mutant with about 15% of wild-type activity in both N-glycosylase and AP lyase activity); Escherichia coli [Rabow 2001]
- K57G (effect of mutation on specificity, mutant removes FapyAde and FapyGua with reduced activity compared to wild-type Fpg, kinetic study); Escherichia coli [Sidorkina 2001]
- K57G (mutant has dramatically reduced 7,8-dihydro-8-oxoguanine-DNA glycosylase activity and is poorly effective in formation of Schiff base complex with 8-oxoG/C, little effect on 2,6-diamino-4-hydroxy-5-N-methylformamidopyrimidine-DNA glycosylase activity, no effect on DNA nicking activity at abasic sites); Escherichia coli [Sidorkina 1998]
- K57G (study of the effect of the mutation on the structure dynamics, mutant with decreased 8-hydroxyguanine-DNA glycosylase activity); Escherichia coli [Kuznetsov 1998]
- K57R (effect of mutation on specificity, mutant removes FapyAde and FapyGua with reduced activity compared to wild-type Fpg, kinetic study); Escherichia coli [Sidorkina 2001]
- K57R (slight effect of mutation on 7,8-dihydro-8-oxoguanine-DNA glycosylase activity, no effect on 2,6-diamino-4-hydroxy-5-N-methylformamidopyrimidine-DNA glycosylase activity and on DNA nicking activity at abasic sites); Escherichia coli [Sidorkina 1998]
- N168D (0.2% of wild-type activity); Escherichia coli [Li 2016]
- N168Q (9.5% of wild-type activity); Escherichia coli [Li 2016]
- P2E (completely inactive mutant: no 2,6-diamino-4-hydroxy-5-N-methylformamidopyrimidine DNA/7,8-dihydro-8-oxoguanine-DNA glycosylase activity or cleavage of DNA containing AP sites); Escherichia coli [Sidorkina 2000]
- P2E (effect of mutation on specificity, inactive mutant, kinetic study); Escherichia coli [Sidorkina 2001]
- P2E (study of the effect of the mutation on the structure dynamics, mutation causes complete loss of DNA glycosylase/beta-lyase activity and induces a conformational change leading to a more rigid globular structure than wild-type, K57G and P2G Fpg); Escherichia coli [Kuznetsov 1998]
- P2G (effect of mutation on specificity, mutant with very low activity, kinetic study); Escherichia coli [Sidorkina 2001]
- P2G (mutant with 10% of wild-type 2,6-diamino-4-hydroxy-5-N-methylformamidopyrimidine DNA glycosylase activity and barely detectable 7,8-dihydro-8-oxoguanine-DNA glycosylase activity, no cleavage of DNA containing AP sites); Escherichia coli [Sidorkina 2000]
- P2G (study of the effect of the mutation on the structure dynamics, mutant with complete loss of beta-lyase and partial loss of DNA glycosylase activity); Escherichia coli [Kuznetsov 1998]
- P2T (mutant with 10% of wild-type 2,6-diamino-4-hydroxy-5-N-methylformamidopyrimidine DNA glycosylase activity and barely detectable 7,8-dihydro-8-oxoguanine-DNA glycosylase activity, no cleavage of DNA containing AP sites); Escherichia coli [Sidorkina 2000]
- Q234R (mutant retains activity); Escherichia coli [Endutkin 2018]
- Q234R/R244E (mutant retains activity); Escherichia coli [Endutkin 2018]
- R108A (R108 is a major determinant of opposite-base specificity); Escherichia coli [Zaika 2004]
- R108K (1.9% of wild-type activity); Escherichia coli [Li 2016]
- R108L (0.3% of wild-type activity); Escherichia coli [Li 2016]
- R108Q (0.3% of wild-type activity); Escherichia coli [Li 2016]
- R109A (binding of enzyme to damaged DNA is almost abolished); Escherichia coli [Zaika 2004]
- R244E (mutant retains activity); Escherichia coli [Endutkin 2018]
- R258A (0.4% of wild-type activity); Escherichia coli [Li 2016]
- R258K (0.3% of wild-type activity); Escherichia coli [Li 2016]
- R258Q (6.2% of wild-type activity); Escherichia coli [Li 2016]
- R54E (loss of activity); Escherichia coli [Endutkin 2018]
- R54E/E131R (loss of activity); Escherichia coli [Endutkin 2018]
- S1245C (naturally occuring polymorphism. No correlation between mutation and gastric cancer); Homo sapiens [Poplawski 2006]
- S208A (mutation has no effect, in both wild-type and S208 A residue Tyr170 quickly reorients to form an alternative set of hydrogen bonds); Escherichia coli [Endutkin 2018]
- S231E (naturally occuring polymorphism, kinetics compared to the wild-type enzyme, overview); Homo sapiens [Sidorenko 2009]
- S231E/S232E (naturally occuring polymorphism, kinetics compared to the wild-type enzyme, overview); Homo sapiens [Sidorenko 2009]
- S232E (naturally occuring polymorphism, kinetics compared to the wild-type enzyme, overview); Homo sapiens [Sidorenko 2009]
- S280E (naturally occuring polymorphism, kinetics compared to the wild-type enzyme, overview); Homo sapiens [Sidorenko 2009]
- S326C (naturally occuring polymorphism, the mutant displays opposite-base specificity similar to that of wild-type OGG1. The mutant efficiently excises 8-oxoGua from oligodeoxynucleotides and 2,6-diamino-4-hydroxy-5-formamidopyrimidine from gamma-irradiated DNA, but excises 8-oxoG rather inefficiently from gamma-irradiated DNA); Homo sapiens [Sidorenko 2009]
- S326E (naturally occuring polymorphism, kinetics compared to the wild-type enzyme, overview); Homo sapiens [Sidorenko 2009]
- Y170F (mutation decreases Fpg binding but does not fully inactivate the protein); Escherichia coli [Endutkin 2018]

Subunits:
- AthFpg is missing the canonical zinc finger, three-dimensional structure and primary amino acid sequence in conserved structural motifs, overview; Arabidopsis thaliana [Kathe 2009]
- CalFpg is missing the canonical zinc finger, three-dimensional structure and primary amino acid sequence in conserved structural motifs, overview; Candida albicans [Kathe 2009]
- Fpg consists of two domains connected by a hinge polypeptide. The N-terminal domain contains a beta-sandwich core and a long alpha-helix with an N-terminal catalytic dyad, proline-glutamate. The C-terminal domain is mostly alpha-helical, containing two motifs almost universally conserved in Fpg proteins: a helix-two turn-helix motif and a beta-hairpin Cys4 zinc finger. The protein molecule possesses a positively charged cleft where damaged DNA is bound; Escherichia coli [Koval 2010]
- cross-linking of active center with a series of reactive oligonucleotide duplexes containing both a single 8-oxoguanine residue and an O-ethyl-substituted diphosphate internucleotide group results in identification of eight phosphate groups on both strands of the DNA duplex specifically interacting with nucleophilic amino acids of the enzyme. L249 of enzyme cross-links to the phosphate located 3' to the 8-oxoguanine residue; Homo sapiens [Rogacheva 2006]
- cross-linking of active center with a series of reactive oligonucleotide duplexes containing both a single 8-oxoguanine residue and an O-ethyl-substituted diphosphate internucleotide group results in identification of seven phosphate groups on both strands of the DNA duplex specifically interacting with nucleophilic amino acids of the enzyme. L56 of enzyme cross-links to the phosphate located 3' to the 8-oxoguanine residue; Escherichia coli [Rogacheva 2006]
- three-dimensional structure of OGG1, PDB ID 1EBM, overview; Homo sapiens [Sidorenko 2009]
- x * 30000, SDS-PAGE; Escherichia coli, Homo sapiens [Asagoshi 2000, Reddy 2011, Ondovcik 2013]
- x * 30200, calculated from the amino acid sequence; Escherichia coli [Boiteux 1987]
- x * 30290, calculated from amino acid sequence; Escherichia coli [Reddy 2011]
- x * 31000, SDS-PAGE; Escherichia coli [Boiteux 1987, Sidorkina 1998]
- x * 31950, Mtb-Fpg1, sequence calculation, x * 32000, recombinant Mtb-Fpg1, SDS-PAGE; Mycobacterium tuberculosis [Olsen 2009]
- x * 32400, AtFPG-2, calculated from the amino acid sequence; Arabidopsis thaliana [Gao 2001]
- x * 34000, AtFPG-2, SDS-PAGE; Arabidopsis thaliana [Gao 2001]
- x * 34400, SDS-PAGE; Escherichia coli [Tchou 1995]
- x * 34800, calculated from the amino acid sequence; Deinococcus radiodurans [Sentuerker 1999]
- x * 36000, SDS-PAGE, recombinant His-tagged protein; Corynebacterium pseudotuberculosis [Arantes 2016]
- x * 36800, NEH2, calculated from the amino acid sequence; Homo sapiens [Hazra 2002]
- x * 43582, recombinant NEH1, calculated from the amino acid sequence; Homo sapiens [Hazra 2002]
- x * 44800, AtFPG-1, calculated from the amino acid sequence; Arabidopsis thaliana [Gao 2001]
- x * 46000, AtFPG-1, SDS-PAGE; Arabidopsis thaliana [Gao 2001]
- monomer (1 * 30000, SDS-PAGE); Lactococcus lactis [Duwat 1995]
- monomer (1 * 30200, globular monomer); Escherichia coli [Sidorkina 2000]
- monomer (1 * 31300, calculated from the amino acid sequence); Lactococcus lactis [Duwat 1995]
- monomer (1 * 35000, SDS-PAGE); Escherichia coli [Rabow 1997]
- x * 62900, EGFP-fusion protein, SDS-PAGE; Escherichia coli [Foresta 2014]

Enzyme: EC 3.2.2.23: DNA-formamidopyrimidine glycosylase.

References:
[Boiteux 1987] Boiteux, S.; O'Connor, T.R.; Laval, J. Formamidopyrimidine-DNA glycosylase of Escherichia coli: cloning and sequencing of the fpg structural gene and overproduction of the protein (1987), EMBO J., 6, 3177-3183.
[Tchou 1995] Tchou, J.; Grollman, A.P. The catalytic mechanism of Fpg protein. Evidence for a Schiff base intermediate and amino terminus localization of the catalytic site (1995), J. Biol. Chem., 270, 11671-11677.
[O'Connor 1989] O'Connor, T.R.; Laval, J. Physical association of the 2,6-diamino-4-hydroxy-5N-formamidopyrimidine-DNA glycosylase of Escherichia coli and an activity nicking DNA at apurinic/apyrimidinic sites (1989), Proc. Natl. Acad. Sci. USA, 86, 5222-5226.
[Duwat 1995] Duwat, P.; de Oliveira, R.; Ehrlich, S.D.; Boiteux, S. Repair of oxidative DNA damage in gram-positive bacteria: the Lactococcus lactis Fpg protein (1995), Microbiology, 141, 411-417.
[Kuznetsov 1998] Kuznetsov, S.V.; Sidorkina, O.M.; Jurado, J.; Bazin, M.; Tauc, P.; Brochon, J.C.; Laval, J.; Santus, R. Effect of single mutations on the structural dynamics of a DNA repair enzyme, the Escherichia coli formamidopyrimidine-DNA glycosylase. A fluorescence study using tryptophan residues as reporter groups (1998), Eur. J. Biochem., 253, 413-420.
[Sidorkina 2001] Sidorkina, O.; Dizdaroglu, M.; Laval, J. Effect of single mutations on the specificity of Escherichia coli FPG protein for excision of purine lesions from DNA damaged by free radicals (2001), Free Radic. Biol. Med., 31, 816-823.
[Rabow 1997] Rabow, L.E.; Kow, Y.W. Mechanism of action of base release by Escherichia coli Fpg protein: Role of lysine 155 in catalysis (1997), Biochemistry, 36, 5084-5096.
[Rabow 2001] Rabow, L.; Venkataraman, R.; Kow, Y.W. Mechanism of action of Escherichia coli formamidopyrimidine N-glycosylase: Role of K155 in substrate binding and product release (2001), Prog. Nucleic Acid Res. Mol. Biol., 68, 223-234.
[Gao 2001] Gao, M.J.; Murphy, T.M. Alternative forms of formamidopyrimidine-DNA glycosylase from Arabidopsis thaliana (2001), Photochem. Photobiol., 73, 128-134.
[Sentuerker 1999] Sentuerker, S.; Bauche, C.; Laval, J.; Dizdaroglu, M. Substrate specificity of Deinococcus radiodurans Fpg protein (1999), Biochemistry, 38, 9435-9439.
[Sidorkina 1998] Sidorkina, O.M.; Laval, J. Role of lysine-57 in the catalytic activities of Escherichia coli formamidopyrimidine-DNA glycosylase (Fpg protein) (1998), Nucleic Acids Res., 26, 5351-5357.
[Asagoshi 2000] Asagoshi, K.; Yamada, T.; Terato, H.; Ohyama, Y.; Monden, Y.; Arai, T.; Nishimura, S.; Aburatani, H.; Lindahl, T.; Ide, H. Distinct repair activities of human 7,8-dihydro-8-oxoguanine DNA glycosylase and formamidopyrimidine DNA glycosylase for formamidopyrimidine and 7,8-dihydro-8-oxoguanine (2000), J. Biol. Chem., 275, 4956-4964.
[Sidorkina 2000] Sidorkina, O.M.; Laval, J. Role of the N-terminal proline residue in the catalytic activities of the Escherichia coli Fpg protein (2000), J. Biol. Chem., 275, 9924-9929.
[Hazra 2002] Hazra, T.K.; Izumi, T.; Boldogh, I.; Imhoff, B.; Kow, Y.W.; Jaruga, P.; Dizdaroglu, M.; Mitra, S. Identification and characterization of a human DNA glycosylase for repair of modified bases in oxidatively damaged DNA (2002), Proc. Natl. Acad. Sci. USA, 99, 3523-3528.
[Perlow-Poehnelt 2004] Perlow-Poehnelt, R.A.; Zharkov, D.O.; Grollman, A.P.; Broyde, S. Substrate discrimination by formamidopyrimidine-DNA glycosylase: distinguishing interactions within the active site (2004), Biochemistry, 43, 16092-16105.
[Wozniak 2004] Wozniak, K.; Blasiak, J. Nickel impairs the repair of UV- and MNNG-damaged DNA (2004), Cell. Mol. Biol. Lett., 9, 83-94.
[Zaika 2004] Zaika, E.I.; Perlow, R.A.; Matz, E.; Broyde, S.; Gilboa, R.; Grollman, A.P.; Zharkov, D.O. Substrate discrimination by formamidopyrimidine-DNA glycosylase: a mutational analysis (2004), J. Biol. Chem., 279, 4849-4861.
[Song 2006] Song, K.; Hornak, V.; de Los Santos, C.; Grollman, A.P.; Simmerling, C. Computational analysis of the mode of binding of 8-oxoguanine to formamidopyrimidine-DNA glycosylase (2006), Biochemistry, 45, 10886-10894.
[Harbut 2006] Harbut, M.B.; Meador, M.; Dodson, M.L.; Lloyd, R.S. Modulation of the turnover of formamidopyrimidine DNA glycosylase (2006), Biochemistry, 45, 7341-7346.
[Krishnamurthy 2007] Krishnamurthy, N.; Muller, J.G.; Burrows, C.J.; David, S.S. Unusual structural features of hydantoin lesions translate into efficient recognition by Escherichia coli Fpg (2007), Biochemistry, 46, 9355-9365.
[Jain 2007] Jain, R.; Kumar, P.; Varshney, U. A distinct role of formamidopyrimidine DNA glycosylase (MutM) in down-regulation of accumulation of G, C mutations and protection against oxidative stress in mycobacteria (2007), DNA Repair, 6, 1774-1785.
[Paul 2006] Paul, S.; Gros, L.; Laval, J.; Sutherland, B.M. Expression of the E. coli fpg protein in CHO cells lowers endogenous oxypurine clustered damage levels and decreases accumulation of endogenous Hprt mutations (2006), Environ. Mol. Mutagen., 47, 311-319.
[Ropolo 2007] Ropolo, M.; Degan, P.; Foresta, M.; DErrico, M.; Lasiglie, D.; Dogliotti, E.; Casartelli, G.; Zupo, S.; Poggi, A.; Frosina, G. Complementation of the oxidatively damaged DNA repair defect in Cockayne syndrome A and B cells by Escherichia coli formamidopyrimidine DNA glycosylase (2007), Free Radic. Biol. Med., 42, 1807-1817.
[Ropolo 2006] Ropolo, M.; Geroldi, A.; Degan, P.; Andreotti, V.; Zupo, S.; Poggi, A.; Reed, A.; Kelley, M.R.; Frosina, G. Accelerated repair and reduced mutagenicity of oxidative DNA damage in human bladder cells expressing the E. coli FPG protein (2006), Int. J. Cancer, 118, 1628-1634.
[Song 2007] Song, K.; Kelso, C.; de los Santos, C.; Grollman, A.P.; Simmerling, C. Molecular simulations reveal a common binding mode for glycosylase binding of oxidatively damaged DNA lesions (2007), J. Am. Chem. Soc., 129, 14536-14537.
[Rogacheva 2006] Rogacheva, M.; Ishchenko, A.; Saparbaev, M.; Kuznetsova, S.; Ogryzko, V. High resolution characterization of formamidopyrimidine-DNA glycosylase interaction with its substrate by chemical cross-linking and mass spectrometry using substrate analogs (2006), J. Biol. Chem., 281, 32353-32365.
[Dusinska 2006] Dusinska, M.; Dzupinkova, Z.; Wsolova, L.; Harrington, V.; Collins, A.R. Possible involvement of XPA in repair of oxidative DNA damage deduced from analysis of damage, repair and genotype in a human population study (2006), Mutagenesis, 21, 205-211.
[Shu 2006] Shu, J.; Schellhorn, H.E.; Murphy, T.M. Stationary phase-induction of G->T mutations in Escherichia coli (2006), Mutat. Res., 596, 106-112.
[Poplawski 2006] Poplawski, T.; Arabski, M.; Kozirowska, D.; Blasinska-Morawiec, M.; Morawiec, Z.; Morawiec-Bajda, A.; Klupinska, G.; Jeziorski, A.; Chojnacki, J.; Blasiak, J. DNA damage and repair in gastric cancer - A correlation with the hOGG1 and RAD51 genes polymorphisms (2006), Mutat. Res., 601, 83-91.
[Lacoste 2007] Lacoste, S.; Castonguay, A.; Drouin, R. Repair kinetics of specific types of nitroso-induced DNA damage using the comet assay in human cells (2007), Mutat. Res., 624, 18-30.
[Sliwinski 2007] Sliwinski, T.; Rozej, W.; Morawiec-Bajda, A.; Morawiec, Z.; Reiter, R.; Blasiak, J. Protective action of melatonin against oxidative DNA damage-Chemical inactivation versus base-excision repair (2007), Mutat. Res., 634, 220-227.
[Morawiec 2008] Morawiec, Z.; Janik, K.; Kowalski, M.; Stetkiewicz, T.; Szaflik, J.; Morawiec-Bajda, A.; Sobczuk, A.; Blasiak, J. DNA damage and repair in children with Downs syndrome (2008), Mutat. Res., 637, 118-123.
[Martinez-Alfaro 2006] Martinez-Alfaro, M.; Palma-Tirado, L.; Sandoval-Zapata, F.; Carabez-Trejo, A. Correlation between formamidopyrimidine DNA glycosylase (Fpg)-sensitive sites determined by a comet assay, increased MDA, and decreased glutathione during long exposure to thinner inhalation (2006), Toxicol. Lett., 163, 198-205.
[Fracasso 2006] Fracasso, M.E.; Doria, D.; Franceschetti, P.; Perbellini, L.; Romeo, L. DNA damage and repair capacity by comet assay in lymphocytes of white-collar active smokers and passive smokers (non- and ex-smokers) at workplace (2006), Toxicol. Lett., 167, 131-141.
[Grin 2009] Grin, I.R.; Konorovsky, P.G.; Nevinsky, G.A.; Zharkov, D.O. Heavy metal ions affect the activity of DNA glycosylases of the fpg family (2009), Biochemistry (Moscow), 74, 1253-1259.
[Kathe 2009] Kathe, S.D.; Barrantes-Reynolds, R.; Jaruga, P.; Newton, M.R.; Burrows, C.J.; Bandaru, V.; Dizdaroglu, M.; Bond, J.P.; Wallace, S.S. Plant and fungal Fpg homologs are formamidopyrimidine DNA glycosylases but not 8-oxoguanine DNA glycosylases (2009), DNA Repair, 8, 643-653.
[Chan 2009] Chan, M.K.; Ocampo-Hafalla, M.T.; Vartanian, V.; Jaruga, P.; Kirkali, G.; Koenig, K.L.; Brown, S.; Lloyd, R.S.; Dizdaroglu, M.; Teebor, G.W. Targeted deletion of the genes encoding NTH1 and NEIL1 DNA N-glycosylases reveals the existence of novel carcinogenic oxidative damage to DNA (2009), DNA Repair, 8, 786-794.
[Sidorenko 2009] Sidorenko, V.S.; Grollman, A.P.; Jaruga, P.; Dizdaroglu, M.; Zharkov, D.O. Substrate specificity and excision kinetics of natural polymorphic variants and phosphomimetic mutants of human 8-oxoguanine-DNA glycosylase (2009), FEBS J., 276, 5149-5162.
[Olsen 2009] Olsen, I.; Balasingham, S.V.; Davidsen, T.; Debebe, E.; Rodland, E.A.; van Soolingen, D.; Kremer, K.; Alseth, I.; Tonjum, T. Characterization of the major formamidopyrimidine-DNA glycosylase homolog in Mycobacterium tuberculosis and its linkage to variable tandem repeats (2009), FEMS Immunol. Med. Microbiol., 56, 151-161.
[Muftuoglu 2009] Muftuoglu, M.; de Souza-Pinto, N.C.; Dogan, A.; Aamann, M.; Stevnsner, T.; Rybanska, I.; Kirkali, G.; Dizdaroglu, M.; Bohr, V.A. Cockayne syndrome group B protein stimulates repair of formamidopyrimidines by NEIL1 DNA glycosylase (2009), J. Biol. Chem., 284, 9270-9279.
[Koval 2010] Koval, V.V.; Kuznetsov, N.A.; Ishchenko, A.A.; Saparbaev, M.K.; Fedorova, O.S. Real-time studies of conformational dynamics of the repair enzyme E. coli formamidopyrimidine-DNA glycosylase and its DNA complexes during catalytic cycle (2010), Mutat. Res., 685, 3-10.
[Liu 2010] Liu, M.; Bandaru, V.; Bond, J.P.; Jaruga, P.; Zhao, X.; Christov, P.P.; Burrows, C.J.; Rizzo, C.J.; Dizdaroglu, M.; Wallace, S.S. The mouse ortholog of NEIL3 is a functional DNA glycosylase in vitro and in vivo (2010), Proc. Natl. Acad. Sci. USA, 107, 4925-4930.
[Jaruga 2010] Jaruga, P.; Xiao, Y.; Vartanian, V.; Lloyd, R.S.; Dizdaroglu, M. Evidence for the involvement of DNA repair enzyme NEIL1 in nucleotide excision repair of (5'R)- and (5'S)-8,5'-cyclo-2'-deoxyadenosines (2010), Biochemistry, 49, 1053-1055.
[Schalow 2011] Schalow, B.J.; Courcelle, C.T.; Courcelle, J. Escherichia coli Fpg glycosylase is nonrendundant and required for the rapid global repair of oxidized purine and pyrimidine damage in vivo (2011), J. Mol. Biol., 410, 183-193.
[Dunn 2011] Dunn, A.R.; Kad, N.M.; Nelson, S.R.; Warshaw, D.M.; Wallace, S.S. Single Qdot-labeled glycosylase molecules use a wedge amino acid to probe for lesions while scanning along DNA (2011), Nucleic Acids Res., 39, 7487-7498.
[Reddy 2011] Reddy, P.T.; Jaruga, P.; Nelson, B.C.; Lowenthal, M.; Dizdaroglu, M. Stable isotope-labeling of DNA repair proteins, and their purification and characterization (2011), Protein Expr. Purif., 78, 94-101.
[Foresta 2014] Foresta, M.; Izzotti, A.; La Maestra, S.; Micale, R.; Poggi, A.; Vecchio, D.; Frosina, G. Accelerated repair and reduced mutagenicity of DNA damage induced by cigarette smoke in human bronchial cells transfected with E.coli formamidopyrimidine DNA glycosylase (2014), PLoS ONE, 9, e87984.
[Ondovcik 2013] Ondovcik, S.L.; Preston, T.J.; McCallum, G.P.; Wells, P.G. Expression of human oxoguanine glycosylase 1 or formamidopyrimidine glycosylase in human embryonic kidney 293 cells exacerbates methylmercury toxicity in vitro (2013), Toxicol. Appl. Pharmacol., 271, 41-48.
[Le Meur 2015] Le Meur, R.; Culard, F.; Nadan, V.; Goffinont, S.; Coste, F.; Guerin, M.; Loth, K.; Landon, C.; Castaing, B. The nucleoid-associated protein HU enhances 8-oxoguanine base excision by the formamidopyrimidine-DNA glycosylase (2015), Biochem. J., 471, 13-23 .
[Endutkin 2018] Endutkin, A.V.; Koptelov, S.S.; Popov, A.V.; Torgasheva, N.A.; Lomzov, A.A.; Tsygankova, A.R.; Skiba, T.V.; Afonnikov, D.A.; Zharkov, D.O. Residue coevolution reveals functionally important intramolecular interactions in formamidopyrimidine-DNA glycosylase (2018), DNA Repair, 69, 24-33 .
[Arantes 2016] Arantes, L.S.; Nova, L.G.; Resende, B.C.; Bitar, M.; Coelho, I.E.; Miyoshi, A.; Azevedo, V.A.; Lara Dos Santos, L.; Machado, C.R.; de Oliveira Lopes, D. The Corynebacterium pseudotuberculosis genome contains two formamidopyrimidine-DNA glycosylase enzymes, only one of which recognizes and excises 8-oxoguanine lesion (2016), Gene, 575, 233-243 .
[Li 2016] Li, H.; Endutkin, A.V.; Bergonzo, C.; Campbell, A.J.; de los Santos, C.; Grollman, A.; Zharkov, D.O.; Simmerling, C. A dynamic checkpoint in oxidative lesion discrimination by formamidopyrimidine-DNA glycosylase (2016), Nucleic Acids Res., 44, 683-694 .